Relations of Homo sapiens DGKE in Comparative Toxicogenomics Database, through Pathway Commons
Pathway Commons computed the links between genes from records about chemicals. Many just mean that two genes share a chemical or a treatment in the cited papers.

DGKE controls consumption of 1-stearoyl-2-arachidonoyl-sn-glycerol [PMID 17455907].
DGKE has its expression controlled by NOG [PMID 27188386].
DGKE is affected by 17alpha-ethynylestradiol [PMID 26865667]; 17beta-estradiol [PMID 23019147, 31614463]; N(alpha)-methyl-L-tryptophan [PMID 31054353]; Resveratrol [PMID 23557933]; acrylamide [PMID 32763439]; all-trans-retinoic acid [PMID 33167477]; benzo[a]pyrene [PMID 22316170, 32234424]; bisphenol A [PMID 27685785]; bortezomib [PMID 20977926]; cisplatin [PMID 27392435]; diazinon [PMID 22964155]; dorsomorphin [PMID 27188386]; entinostat [PMID 27188386]; genistein [PMID 23019147, 26865667]; methyl methanesulfonate [PMID 23649840]; methylparaben [PMID 31745603]; sodium arsenite [PMID 34032870]; sunitinib [PMID 31533062]; trichostatin A [PMID 24935251]; valproic acid [PMID 26272509, 27188386, 29154799].